Organism: Symbiobacterium thermophilum (strain DSM 24528 / JCM 14929 / IAM 14863 / T)

Sub-pathway: sn-glycerol 3-phosphate from glycerol
Step 1 of 1: Glycerol kinase, gene glpK (STH1195), UniProt Q67Q63, EC 2.7.1.30
  glycerol + ATP = sn-glycerol 3-phosphate + ADP + H(+) [RHEA:21644]
  Regulation: Activated by phosphorylation and inhibited by fructose 1,6-bisphosphate (FBP).
  Evidence for the pathway: by sequence model

Pathway: glycerol degradation via glycerol kinase pathway (polyol metabolism) in Symbiobacterium thermophilum (strain DSM 24528 / JCM 14929 / IAM 14863 / T).
